Proposed mechanism of IGFBP-3 in the regulation of HSC migration
GIPC-Regulated IGFBP-3 Promotes HSC Migration In Vitro and Portal Hypertension In Vivo Through a β1-Integrin Pathway. Usman Yaqoob, et al. Cell Mol Gastroenterol Hepatol. 2020;10(3):545-559. PMC7399184, F10

The proposed mechanism of IGFBP-3 in the regulation of HSC migration. IGFBP-3 expression is up-regulated by GIPC through epigenetic changes characterized by a decrease of H3K27 trimethylation and a reciprocal increase in H3K27 acetylation after activation of the TGF receptor. Furthermore, IGFBP-3 promotes HSC migration by iron-enabled binding to integrin β1 and mediates AKT signaling, leading to autocrine and paracrine HSC migration. Akt, protein kinase B.

Candidate Homo sapiens genes, from OCR of the figure and alias matching: TGFB1, TGFB2, TGFB3, TGFBR1, TGFBR2, TGFBR3, FUT1, GIPC1, IGFBP3, AKT2, AKT3, AKT1
